Ortholog: Autographiviridae protein 6.7
KEGG ortholog K26949
Symbol: gp6.7

Pathways:
  Virion - Bacteriophages T4 and T7 (map03259)

Functional classification:
  KEGG Orthology (KO) > Brite Hierarchies > Viral protein families > Viral proteins
  Viral proteins > dsDNA viruses (phages) > Escherichia phage

References:
  Dunn JJ and Studier FW. Complete nucleotide sequence of bacteriophage T7 DNA and the locations of T7 genetic elements. J Mol Biol 166:477-535 (1983) PMID:6864790
  Kemp P et al. Changes in bacteriophage T7 virion structure at the initiation of infection. Virology 340:307-17 (2005) doi:10.1016/j.virol.2005.06.039
